# 1,3-Butadiene
KEGG compound C16450

## Properties
- Formula: C4H6
- Exact mass: 54.0470
- Mol weight: 54.09

## Cross-references
- CAS: 106-99-0
- PubChem: 47205746
- ChEBI: 39478
- NIKKAJI: J4.043F
